FAM90A2P (Homo sapiens): relations recorded in Comparative Toxicogenomics Database

FAM90A2P is affected by Aflatoxin B2 alpha [PMID 30157460].